ubiquitin carboxyl-terminal hydrolase MINDY-1/2
KEGG ortholog K01309
Symbol: MINDY1_2
EC: 3.4.19.12

Functional classification:
- KEGG Orthology (KO) > Brite Hierarchies > Protein families: genetic information processing > Ubiquitin system
- Enzymes > 3. Hydrolases > 3.4  Acting on peptide bonds (peptidases) > 3.4.19  Omega peptidases > 3.4.19.12  ubiquitinyl hydrolase 1
- Ubiquitin system > Deubiquitinating enzyme (DUB) > Ubiquitin-specific proteases (UBPs) > MINDY

Genes in model organisms:
- Homo sapiens (human): MINDY2, MINDY1
- Mus musculus (house mouse): Mindy2, Mindy1
- Caenorhabditis elegans (nematode): Y55F3AM.9
- Saccharomyces cerevisiae (budding yeast): YGL082W, MIY2
- Arabidopsis thaliana (thale cress): AT4G11860, AT4G22960
- Rattus norvegicus (rat): Mindy1, Mindy2
- Danio rerio (zebrafish): mindy1, mindy2
- Schizosaccharomyces pombe (fission yeast): miy1
- Oryza sativa japonica (Japanese rice): 4342044

Cross-references:
- GO: 0004843 0016807 1990380

References:
- Abdul Rehman SA et al. MINDY-1 Is a Member of an Evolutionarily Conserved and Structurally Distinct New Family of Deubiquitinating Enzymes. Mol Cell 63:146-55 (2016) doi:10.1016/j.molcel.2016.05.009
